SLC3A2 (Homo sapiens): relations recorded in Recon X
Pathway Commons derived these pairs by rule from the database's reactions. Any PMIDs belong to those reactions, and may not test the pair.

SLC3A2 catalyses a step that follows the step catalysed by ABCA1 [PMID 200, 1348489, 1376926, 7534987, 8954799, 10391915 and 16 more]; ACE2 [PMID 200, 10574970, 10969042, 11384769, 11546643, 11815627 and 5 more]; ALDH1A3 [PMID 6884990, 10734121, 10863037, 12810727, 14770310]; ALDH3A1 [PMID 6884990, 10734121, 10863037, 12810727, 14770310]; ALDH3B1 [PMID 6884990, 10734121, 10863037, 12810727, 14770310]; ALDH3B2 [PMID 6884990, 10734121, 10863037, 12810727, 14770310]; AMT [PMID 6137189, 10734121, 10863037, 14770310]; ANPEP [PMID 200, 6126478, 10574970, 10734121, 10863037, 12675513 and 2 more]; ASL [PMID 2263616, 3463959, 6784763, 9256435, 9878049, 10080182 and 8 more]; ASNS [PMID 2564390, 2886907, 7358676, 11417227, 14770310, 15151999]; ATG9B [PMID 10734121, 10863037, 14770310, 18042542]; ATP1A1 [PMID 1348489, 1376926, 2430951, 2477373, 2559024, 2838329 and 31 more]; ATP1A2 [PMID 1348489, 1376926, 2430951, 2477373, 2559024, 2838329 and 31 more]; ATP1A3 [PMID 1348489, 1376926, 2430951, 2477373, 2559024, 2838329 and 31 more]; ATP1A4 [PMID 1348489, 1376926, 2430951, 2477373, 2559024, 2838329 and 31 more]; ATP1B1 [PMID 1348489, 1376926, 2430951, 2477373, 2559024, 2838329 and 31 more]; ATP1B2 [PMID 1348489, 1376926, 2430951, 2477373, 2559024, 2838329 and 31 more]; ATP1B3 [PMID 1348489, 1376926, 2430951, 2477373, 2559024, 2838329 and 31 more]; ATP1B4 [PMID 1348489, 1376926, 7534987, 8833915, 8954799, 9159180 and 12 more]; BAAT [PMID 10734121, 10863037, 11980911, 14770310]; BCAT1 [PMID 200, 6933702, 7358676, 9165094, 10574970, 11417227 and 7 more]; BTD [PMID 12459313, 14770310, 15059618]; CAD [PMID 19472, 4684686, 6469715, 7358676, 8619816, 10347152 and 5 more]; CNDP1 [PMID 4919261, 6993048, 10734121, 10863037, 12473676, 14770310 and 1 more]; CNDP2 [PMID 200, 964683, 4074331, 4919261, 6993048, 10574970 and 9 more].
SLC3A2 catalyses a step that follows the step catalysed by CPA1 [PMID 200, 1309362, 1348489, 1376926, 1800960, 7534987 and 14 more]; CPA2 [PMID 200, 1309362, 1348489, 1376926, 1800960, 7534987 and 14 more]; CPA6 [PMID 200, 1309362, 1348489, 1376926, 1800960, 7534987 and 14 more]; CTH [PMID 10727430, 10734121, 10863037, 14770310, 15189131]; CTPS2 [PMID 7358676, 10899599, 11417227, 14770310, 15151999, 16179339 and 1 more]; DPEP1 [PMID 200, 964683, 4074331, 10574970, 10734121, 10863037 and 5 more]; ENPP1 [PMID 3741411, 6884990, 10734121, 10863037, 10884298, 12239217 and 3 more]; FTCD [PMID 7358676, 7901203, 10773664, 11417227, 12815595, 14770310 and 1 more]; GATM [PMID 8547310, 10734121, 10863037, 11546643, 14770310, 18195088]; GFPT1 [PMID 1460020, 7358676, 10198162, 11417227, 11842094, 14770310 and 2 more]; GFPT2 [PMID 1460020, 7358676, 10198162, 11417227, 11842094, 14770310 and 2 more]; GGCT [PMID 2570694, 10734121, 10863037, 14770310]; GLUL [PMID 10734121, 10863037, 14770310]; GMPS [PMID 7358676, 7706277, 8089153, 11417227, 14770310, 15151999 and 1 more]; GOT1 [PMID 200, 2225456, 2241899, 3346220, 6930651, 7113743 and 13 more]; GPT [PMID 1931970, 7358676, 10734121, 10863037, 11863375, 14770310]; GPT2 [PMID 7358676, 10734121, 10863037, 11863375, 14770310]; HACD1 [PMID 200, 8602861, 8661012, 10395894, 10574970, 10721716 and 9 more]; HACD2 [PMID 200, 8602861, 8661012, 10395894, 10574970, 10721716 and 9 more]; HIBCH [PMID 1968061, 14770310]; KYAT1 [PMID 7358676, 8908429, 10559215, 10756023, 13357462, 14770310 and 2 more]; KYNU [PMID 9180257, 10734121, 10863037, 14770310]; LAP3 [PMID 200, 1908238, 1931152, 6126478, 10574970, 10734121 and 7 more]; LGSN [PMID 10734121, 10863037, 14770310]; NADSYN1 [PMID 7358676, 11417227, 12547821, 14770310, 15151999].
SLC3A2 catalyses a step that follows the step catalysed by NME1 [PMID 1296212, 1968061, 3003500, 3511062, 4762917, 4797019 and 6 more]; NME1-NME2 [PMID 1296212, 1968061, 3003500, 3511062, 4762917, 4797019 and 6 more]; NME2 [PMID 1296212, 1968061, 3003500, 3511062, 4762917, 4797019 and 6 more]; NME3 [PMID 1296212, 1968061, 3003500, 3511062, 4762917, 4797019 and 6 more]; NME4 [PMID 1296212, 1968061, 3003500, 3511062, 4762917, 4797019 and 6 more]; NME5 [PMID 1296212, 1968061, 3003500, 3511062, 4762917, 4797019 and 6 more]; NME6 [PMID 1296212, 1968061, 3003500, 3511062, 4762917, 4797019 and 6 more]; NME7 [PMID 1296212, 1968061, 3003500, 3511062, 4762917, 4797019 and 6 more]; NOS3 [PMID 10734121, 10863037, 14770310, 18042542]; NUDT12 [PMID 3741411, 6884990, 10734121, 10863037, 10884298, 12239217 and 3 more]; OGDH [PMID 200, 3298976, 4074362, 10574970, 14770309, 14770310 and 1 more]; OGDHL [PMID 200, 3298976, 4074362, 10574970, 14770309, 14770310 and 1 more]; OPLAH [PMID 7358676, 9516961, 9751079, 11417227, 14770310, 15151999 and 1 more]; PEPD [PMID 2317925, 10734121, 10863037, 14580160, 14770310, 15552267 and 1 more]; PKLR [PMID 1296212, 1968061, 3003500, 3511062, 4762917, 4797019 and 6 more]; PKM [PMID 1296212, 1968061, 3003500, 3511062, 4762917, 4797019 and 6 more]; PLD2 [PMID 10734121, 10863037, 11182251, 14770310]; PLPBP [PMID 10734121, 10863037, 14770310]; PPAT [PMID 762062, 4348202, 4726295, 7358676, 8106516, 8380692 and 5 more]; PSPH [PMID 9188776, 9573387, 10734121, 10863037, 14770310]; PTDSS1 [PMID 10734121, 10863037, 14770310]; PTDSS2 [PMID 10734121, 10863037, 14770310]; SHMT1 [PMID 627563, 8505317, 8611185, 9038835, 10734121, 10863037 and 1 more]; SLC12A1 [PMID 1348489, 1376926, 7534987, 7629105, 8640224, 8954799 and 14 more]; SLC13A1 [PMID 1348489, 1376926, 7534987, 8954799, 10391915, 10811962 and 11 more].
SLC3A2 catalyses a step that follows the step catalysed by SLC13A2 [PMID 1348489, 1376926, 7534987, 8946005, 8954799, 8967342 and 13 more]; SLC13A3 [PMID 1348489, 1376926, 7534987, 8954799, 10099705, 10391915 and 11 more]; SLC13A4 [PMID 1348489, 1376926, 7534987, 8954799, 10391915, 10535998 and 11 more]; SLC13A5 [PMID 1348489, 1376926, 7534987, 8946005, 8954799, 8967342 and 13 more]; SLC16A10 [PMID 200, 10574970, 11546643, 11827462, 12634921, 14624363 and 5 more]; SLC17A1 [PMID 1348489, 1376926, 7534987, 8815811, 8954799, 10391915 and 13 more]; SLC17A2 [PMID 1348489, 1376926, 7534987, 8815811, 8954799, 10391915 and 13 more]; SLC17A3 [PMID 1348489, 1376926, 7534987, 8815811, 8954799, 10391915 and 13 more]; SLC17A4 [PMID 1348489, 1376926, 7534987, 8815811, 8954799, 10391915 and 13 more]; SLC1A1 [PMID 7358676, 7914198, 11242046, 11417227, 14530974, 14770310 and 3 more]; SLC1A2 [PMID 7358676, 7521911, 11242046, 11417227, 14530974, 14730707 and 4 more]; SLC1A4 [PMID 200, 10574970, 10734121, 10863037, 11546643, 11824937 and 4 more]; SLC1A5 [PMID 200, 10574970, 10734121, 10863037, 11546643, 14530974 and 2 more]; SLC1A6 [PMID 7358676, 11242046, 11417227, 14530974, 14770310, 15151999 and 2 more]; SLC1A7 [PMID 11242046, 11417227, 14530974, 14770310, 15151999, 16116111 and 1 more]; SLC20A1 [PMID 1348489, 1376926, 7534987, 8815811, 8954799, 10391915 and 13 more]; SLC22A5 [PMID 11133652, 12719981, 14770310]; SLC23A1 [PMID 1348489, 1376926, 7534987, 8954799, 10391915, 10471399 and 14 more]; SLC24A2 [PMID 1348489, 1376926, 7534987, 8954799, 9478004, 10391915 and 15 more]; SLC24A3 [PMID 1348489, 1376926, 7534987, 8954799, 9478004, 10391915 and 15 more]; SLC25A12 [PMID 14598172, 14770310]; SLC25A13 [PMID 14598172, 14770310]; SLC25A15 [PMID 11546643, 14598172, 14770310, 18195088]; SLC25A18 [PMID 14598172, 14770310]; SLC25A19 [PMID 9829974, 10734121, 10863037, 11311135, 11742806, 14770310 and 2 more].
SLC3A2 catalyses a step that follows the step catalysed by SLC25A2 [PMID 11546643, 14598172, 14770310, 18195088]; SLC25A20 [PMID 10823827, 14770310]; SLC25A22 [PMID 14598172, 14770310]; SLC27A2 [PMID 1348489, 1376926, 7534987, 8954799, 10391915, 10479480 and 12 more]; SLC27A3 [PMID 1348489, 1376926, 7534987, 8954799, 9878842, 10391915 and 12 more]; SLC27A4 [PMID 1348489, 1376926, 7534987, 8954799, 9878842, 10391915 and 12 more]; SLC27A5 [PMID 1348489, 1376926, 7534987, 8954799, 10391915, 10479480 and 12 more]; SLC32A1 [PMID 10734121, 10863037, 12750892, 14770310, 15383652]; SLC34A2 [PMID 1348489, 1376926, 7534987, 8815811, 8954799, 10391915 and 13 more]; SLC34A3 [PMID 1348489, 1376926, 7534987, 8815811, 8954799, 10391915 and 13 more]; SLC36A1 [PMID 10734121, 10863037, 11390972, 11546643, 11959859, 14770310 and 1 more]; SLC38A1 [PMID 200, 1348489, 1376926, 7534987, 8954799, 10391915 and 17 more]; SLC38A2 [PMID 200, 1348489, 7534987, 8954799, 10574970, 10734121 and 13 more]; SLC38A3 [PMID 200, 1348489, 1376926, 7534987, 8954799, 10391915 and 15 more]; SLC38A4 [PMID 200, 1348489, 1376926, 7534987, 8954799, 10391915 and 18 more]; SLC38A5 [PMID 200, 1348489, 1376926, 7534987, 8954799, 10391915 and 15 more]; SLC3A1 [PMID 200, 1348489, 1376926, 7534987, 8954799, 9878049 and 23 more]; SLC43A1 [PMID 200, 1348489, 1376926, 7534987, 8954799, 10391915 and 17 more]; SLC43A2 [PMID 200, 1348489, 1376926, 7534987, 8954799, 10391915 and 20 more]; SLC4A10 [PMID 1348489, 1376926, 7534987, 8954799, 10391915, 10891391 and 10 more]; SLC4A7 [PMID 1348489, 1376926, 7534987, 8954799, 9235899, 9651366 and 27 more]; SLC4A8 [PMID 1348489, 1376926, 7534987, 8954799, 10391915, 10891391 and 10 more]; SLC5A1 [PMID 1348489, 1372904, 1376926, 2490366, 7534987, 7537337 and 23 more]; SLC5A10 [PMID 1348489, 1372904, 1376926, 1415574, 7534987, 7537337 and 18 more]; SLC5A11 [PMID 1348489, 1372904, 1376926, 7534987, 7537337, 7789985 and 16 more].
SLC3A2 catalyses a step that follows the step catalysed by SLC5A12 [PMID 1348489, 1372904, 1376926, 1415574, 7534987, 7537337 and 18 more]; SLC5A2 [PMID 1348489, 1372904, 1376926, 1415574, 7534987, 7537337 and 18 more]; SLC5A3 [PMID 1348489, 1372904, 1376926, 1415574, 2490366, 7534987 and 29 more]; SLC5A5 [PMID 1348489, 1372904, 1376926, 2490366, 7534987, 7537337 and 23 more]; SLC5A7 [PMID 1348489, 1376926, 7534987, 8954799, 10391915, 10891391 and 12 more]; SLC5A9 [PMID 1348489, 1372904, 1376926, 1415574, 7534987, 7537337 and 19 more]; SLC6A1 [PMID 1348489, 1376926, 7534987, 8954799, 10391915, 10891391 and 10 more]; SLC6A11 [PMID 1348489, 1376926, 7534987, 8954799, 10391915, 10891391 and 10 more]; SLC6A12 [PMID 1348489, 1376926, 7534987, 8954799, 10391915, 10891391 and 10 more]; SLC6A13 [PMID 1348489, 1376926, 7534987, 8954799, 10391915, 10891391 and 10 more]; SLC6A14 [PMID 200, 1348489, 1376926, 7534987, 8954799, 10391915 and 20 more]; SLC6A2 [PMID 1348489, 1376926, 7534987, 8954799, 10391915, 10891391 and 10 more]; SLC6A3 [PMID 1348489, 1376926, 7534987, 8954799, 10391915, 10891391 and 10 more]; SLC6A4 [PMID 1348489, 1376926, 7534987, 8954799, 10391915, 10891391 and 10 more]; SLC6A5 [PMID 1348489, 1376926, 7534987, 8954799, 10391915, 10734121 and 12 more]; SLC6A6 [PMID 1348489, 1376926, 7534987, 8954799, 10391915, 10891391 and 10 more]; SLC6A7 [PMID 1348489, 1376926, 7534987, 8954799, 10391915, 10891391 and 10 more]; SLC6A8 [PMID 1348489, 1376926, 7534987, 8954799, 10391915, 10891391 and 10 more]; SLC7A1 [PMID 200, 1348489, 1376926, 7534987, 8954799, 10391915 and 20 more]; SLC7A10 [PMID 200, 10574970, 10734121, 10863037, 11546643, 14770310 and 1 more]; SLC7A2 [PMID 200, 1348489, 1376926, 7534987, 8954799, 10391915 and 18 more]; SLC7A3 [PMID 200, 1348489, 1376926, 7534987, 8954799, 10391915 and 18 more]; SLC7A5 [PMID 200, 1348489, 1376926, 7534987, 8954799, 10391915 and 16 more]; SLC7A6 [PMID 200, 1348489, 1376926, 7534987, 8954799, 10391915 and 16 more]; SLC7A7 [PMID 200, 10574970, 10734121, 10863037, 11546643, 12634921 and 4 more].
SLC3A2 catalyses a step that follows the step catalysed by SLC7A8 [PMID 200, 1348489, 1376926, 7534987, 8954799, 10391915 and 16 more]; SLC7A9 [PMID 200, 1348489, 1376926, 7534987, 8954799, 9878049 and 23 more]; SLC8A2 [PMID 1348489, 1376926, 2484986, 7534987, 8954799, 10391915 and 11 more]; SLC9A1 [PMID 1348489, 1376926, 2536298, 2581505, 7534987, 7631746 and 18 more]; SLC9A2 [PMID 1348489, 1376926, 2536298, 2581505, 7534987, 7631746 and 18 more]; SLC9A3 [PMID 1348489, 1376926, 2536298, 2581505, 7534987, 7631746 and 18 more]; SLC9A4 [PMID 1348489, 1376926, 2536298, 2581505, 7534987, 7631746 and 18 more]; SUOX [PMID 7515853, 11125020, 11546643, 18195088]; THNSL1 [PMID 10734121, 10863037, 14770310]; TPP1 [PMID 3293467, 4778946, 6746633, 7171621, 10734121, 10863037 and 1 more]; TPSAB1 [PMID 200, 1348489, 1376926, 1800960, 7534987, 8954799 and 13 more]; TPSB2 [PMID 200, 1348489, 1376926, 1800960, 7534987, 8954799 and 13 more]; TPSD1 [PMID 200, 1348489, 1376926, 1800960, 7534987, 8954799 and 13 more].
SLC3A2 catalyses a step that precedes the step catalysed by ABCA1 [PMID 200, 1348489, 1376926, 7534987, 8954799, 10391915 and 16 more]; ACE2 [PMID 200, 10574970, 10969042, 11384769, 11546643, 11815627 and 5 more]; ACY1 [PMID 9518469, 11546643, 14770310, 18195088]; ACY3 [PMID 200, 8252036, 10574970, 10837925, 18195088]; ALDH1A3 [PMID 6884990, 10734121, 10863037, 12810727, 14770310]; ALDH3A1 [PMID 6884990, 10734121, 10863037, 12810727, 14770310]; ALDH3B1 [PMID 6884990, 10734121, 10863037, 12810727, 14770310]; ALDH3B2 [PMID 6884990, 10734121, 10863037, 12810727, 14770310]; AMY1A [PMID 385176, 890964, 8528071]; AMY1B [PMID 385176, 890964, 8528071]; AMY1C [PMID 385176, 890964, 8528071]; AMY2A [PMID 385176, 890964, 8528071]; AMY2B [PMID 385176, 890964, 8528071]; ARG1 [PMID 1008818, 2241902, 2515788, 14770310]; ASL [PMID 3463959, 11747432, 12408190, 14770310]; ASNS [PMID 2564390, 2886907, 10734121, 10863037, 11546643, 14770310 and 1 more]; ATG9B [PMID 200, 10574970, 10734121, 10863037, 14770310, 18042542 and 1 more]; ATP1A1 [PMID 1348489, 1376926, 2430951, 2477373, 2559024, 2838329 and 27 more]; ATP1A2 [PMID 1348489, 1376926, 2430951, 2477373, 2559024, 2838329 and 27 more]; ATP1A3 [PMID 1348489, 1376926, 2430951, 2477373, 2559024, 2838329 and 27 more]; ATP1A4 [PMID 1348489, 1376926, 2430951, 2477373, 2559024, 2838329 and 27 more]; ATP1B1 [PMID 1348489, 1376926, 2430951, 2477373, 2559024, 2838329 and 27 more]; ATP1B2 [PMID 1348489, 1376926, 2430951, 2477373, 2559024, 2838329 and 27 more]; ATP1B3 [PMID 1348489, 1376926, 2430951, 2477373, 2559024, 2838329 and 27 more]; ATP1B4 [PMID 1348489, 1376926, 7534987, 8833915, 8954799, 9159180 and 12 more].
SLC3A2 catalyses a step that precedes the step catalysed by BAAT [PMID 10734121, 10863037, 11980911, 14770310]; BCAT1 [PMID 200, 1348489, 1376926, 6933702, 7534987, 8954799 and 16 more]; CAD [PMID 19472, 6469715, 10347152, 10734121, 10863037, 11546643 and 2 more]; CDO1 [PMID 200, 10574970, 10734121, 10863037, 11417227, 14514920 and 4 more]; CFAP410 [PMID 1968061, 14770310]; CNDP1 [PMID 4919261, 6993048, 10734121, 10863037, 11546643, 12473676 and 3 more]; CNDP2 [PMID 200, 964683, 1348489, 1376926, 4074331, 4919261 and 20 more]; CPA1 [PMID 200, 1309362, 1800960, 10574970, 12634921, 14770309 and 3 more]; CPA2 [PMID 200, 1309362, 1800960, 10574970, 12634921, 14770309 and 3 more]; CPA6 [PMID 200, 1309362, 1800960, 10574970, 12634921, 14770309 and 3 more]; CTPS2 [PMID 10734121, 10863037, 10899599, 11546643, 14770310, 16179339 and 1 more]; DPEP1 [PMID 200, 964683, 1348489, 1376926, 4074331, 7534987 and 16 more]; ENPP1 [PMID 3741411, 6884990, 10734121, 10863037, 10884298, 12239217 and 3 more]; FAM227B [PMID 448355, 487087, 11546643, 18195088]; FASN [PMID 3109378]; GALK1 [PMID 448355, 487087, 11546643, 18195088]; GATM [PMID 3800397, 8547310, 10734121, 10863037, 14770310]; GCLC [PMID 200, 7826375, 9675072, 10515893, 10574970, 10733484 and 7 more]; GCLM [PMID 200, 7826375, 9675072, 10515893, 10574970, 10733484 and 9 more]; GFPT1 [PMID 1460020, 10198162, 10734121, 10863037, 11546643, 11842094 and 2 more]; GFPT2 [PMID 1460020, 10198162, 10734121, 10863037, 11546643, 11842094 and 2 more]; GGT1 [PMID 10734121, 10863037, 11546643, 14770310, 15469854, 18195088]; GMPS [PMID 8089153, 10734121, 10863037, 11546643, 14770310, 18195088]; GNMT [PMID 10734121, 10843803, 10863037, 11810299, 14770310]; GOT1 [PMID 200, 7113743, 10574970, 10734121, 10863037, 11546643 and 4 more].
SLC3A2 catalyses a step that precedes the step catalysed by GPT [PMID 10734121, 10863037, 11546643, 11863375, 14770310, 18195088]; GPT2 [PMID 10734121, 10863037, 11546643, 11863375, 14770310, 18195088]; GSS [PMID 10734121, 10863037, 14770310]; HAL [PMID 8530107, 11546643, 18195088]; HDC [PMID 11546643, 14466899, 18195088]; LAP3 [PMID 200, 1348489, 1376926, 1908238, 1931152, 7534987 and 14 more]; LYZL1 [PMID 385176, 890964, 8528071]; MARK1 [PMID 1968061, 14770310]; MAT1A [PMID 11546643, 14770310, 18195088]; MAT2A [PMID 11546643, 14770310, 18195088]; MAT2B [PMID 11546643, 14770310, 18195088]; NADSYN1 [PMID 10734121, 10863037, 11546643, 12547821, 14770310, 18195088]; NME1 [PMID 1296212, 3003500, 4762917, 4797019, 4822504, 5059882 and 6 more]; NME1-NME2 [PMID 1296212, 3003500, 4762917, 4797019, 4822504, 5059882 and 6 more]; NME2 [PMID 1296212, 3003500, 4762917, 4797019, 4822504, 5059882 and 6 more]; NME3 [PMID 1296212, 3003500, 4762917, 4797019, 4822504, 5059882 and 6 more]; NME4 [PMID 1296212, 3003500, 4762917, 4797019, 4822504, 5059882 and 6 more]; NME5 [PMID 1296212, 3003500, 4762917, 4797019, 4822504, 5059882 and 6 more]; NME6 [PMID 1296212, 3003500, 4762917, 4797019, 4822504, 5059882 and 6 more]; NME7 [PMID 1296212, 3003500, 4762917, 4797019, 4822504, 5059882 and 6 more]; NOS3 [PMID 200, 7515611, 7545544, 7558036, 10574970, 10734121 and 4 more]; NUDT12 [PMID 3741411, 6884990, 10734121, 10863037, 10884298, 12239217 and 3 more]; OGDH [PMID 200, 3298976, 4074362, 10574970, 11546643, 14770309 and 2 more]; OGDHL [PMID 200, 3298976, 4074362, 10574970, 11546643, 14770309 and 2 more]; PAH [PMID 200, 3298976, 9450897, 10574970, 10727395, 11546643 and 3 more].
SLC3A2 catalyses a step that precedes the step catalysed by PEPD [PMID 2317925, 10734121, 10863037, 14580160, 14770310, 15552267 and 1 more]; PFKL [PMID 1968061, 14770310]; PFKM [PMID 1968061, 14770310]; PFKP [PMID 1968061, 14770310]; PKLR [PMID 1296212, 3003500, 4762917, 4797019, 4822504, 5059882 and 6 more]; PKM [PMID 1296212, 3003500, 4762917, 4797019, 4822504, 5059882 and 6 more]; PLD2 [PMID 10734121, 10863037, 11182251, 14770310]; PLPBP [PMID 10734121, 10863037, 11546643, 14770310, 18195088]; PPAT [PMID 8106516, 8380692, 9108165, 10734121, 10863037, 11546643 and 2 more]; PPCS [PMID 200, 10574970, 10734121, 10863037, 11417227, 11923312 and 4 more]; PTDSS1 [PMID 10734121, 10863037, 14770310]; PTDSS2 [PMID 10734121, 10863037, 14770310]; RPL36A [PMID 200, 10574970, 10734121, 10863037, 11923312, 12906824 and 3 more]; SDS [PMID 200, 2674117, 10574970, 10734121, 10863037, 12361482 and 2 more]; SHMT1 [PMID 8505317, 8611185, 9038835, 10734121, 10863037, 14770310]; SI; SLC12A1 [PMID 1348489, 1376926, 7534987, 7629105, 8640224, 8954799 and 14 more]; SLC13A1 [PMID 1348489, 1376926, 7534987, 8954799, 10391915, 10811962 and 11 more]; SLC13A2 [PMID 1348489, 1376926, 7534987, 8946005, 8954799, 8967342 and 13 more]; SLC13A3 [PMID 1348489, 1376926, 7534987, 8954799, 10099705, 10391915 and 11 more]; SLC13A4 [PMID 1348489, 1376926, 7534987, 8954799, 10391915, 10535998 and 11 more]; SLC13A5 [PMID 1348489, 1376926, 7534987, 8946005, 8954799, 8967342 and 13 more]; SLC16A10 [PMID 200, 10574970, 11546643, 11827462, 12634921, 14624363 and 5 more]; SLC17A1 [PMID 1348489, 1376926, 7534987, 8815811, 8954799, 10391915 and 13 more]; SLC17A2 [PMID 1348489, 1376926, 7534987, 8815811, 8954799, 10391915 and 13 more].
SLC3A2 catalyses a step that precedes the step catalysed by SLC17A3 [PMID 1348489, 1376926, 7534987, 8815811, 8954799, 9878049 and 16 more]; SLC17A4 [PMID 1348489, 1376926, 7534987, 8815811, 8954799, 10391915 and 13 more]; SLC1A1 [PMID 7358676, 7914198, 11242046, 11417227, 14530974, 14770310 and 3 more]; SLC1A2 [PMID 7358676, 7521911, 11242046, 11417227, 14530974, 14730707 and 4 more]; SLC1A4 [PMID 200, 10574970, 10734121, 10863037, 11546643, 11824937 and 4 more]; SLC1A5 [PMID 200, 10574970, 10734121, 10863037, 11546643, 14530974 and 2 more]; SLC1A6 [PMID 7358676, 11242046, 11417227, 14530974, 14770310, 15151999 and 2 more]; SLC1A7 [PMID 11242046, 11417227, 14530974, 14770310, 15151999, 16116111 and 1 more]; SLC20A1 [PMID 1348489, 1376926, 7534987, 8815811, 8954799, 10391915 and 13 more]; SLC22A5 [PMID 11133652, 12719981, 14770310]; SLC23A1 [PMID 1348489, 1376926, 7534987, 8954799, 10391915, 10471399 and 14 more]; SLC24A2 [PMID 1348489, 1376926, 7534987, 8954799, 9478004, 10391915 and 15 more]; SLC24A3 [PMID 1348489, 1376926, 7534987, 8954799, 9478004, 10391915 and 15 more]; SLC25A15 [PMID 14598172, 14770310]; SLC25A2 [PMID 14598172, 14770310]; SLC25A20 [PMID 10823827, 14770310]; SLC27A2 [PMID 1348489, 1376926, 7534987, 8954799, 10391915, 10479480 and 12 more]; SLC27A3 [PMID 1348489, 1376926, 7534987, 8954799, 9878842, 10391915 and 12 more]; SLC27A4 [PMID 1348489, 1376926, 7534987, 8954799, 9878842, 10391915 and 12 more]; SLC27A5 [PMID 1348489, 1376926, 7534987, 8954799, 10391915, 10479480 and 12 more]; SLC2A1 [PMID 1701966, 2182619, 2656669, 3103217, 3170580, 3399500 and 23 more]; SLC2A10 [PMID 1701966, 2182619, 2656669, 3103217, 3170580, 3399500 and 23 more]; SLC2A11 [PMID 1701966, 2182619, 2656669, 3103217, 3170580, 3399500 and 23 more]; SLC2A12 [PMID 1701966, 2182619, 2656669, 3103217, 3170580, 3399500 and 23 more]; SLC2A14 [PMID 1701966, 2182619, 2656669, 3103217, 3170580, 3399500 and 23 more].
SLC3A2 catalyses a step that precedes the step catalysed by SLC2A2 [PMID 1701966, 2182619, 2656669, 3103217, 3170580, 3399500 and 23 more]; SLC2A3 [PMID 1701966, 2182619, 2656669, 3103217, 3170580, 3399500 and 23 more]; SLC2A4 [PMID 1701966, 2182619, 2656669, 3103217, 3170580, 3399500 and 23 more]; SLC2A6 [PMID 1701966, 2182619, 2656669, 3103217, 3170580, 3399500 and 23 more]; SLC2A7 [PMID 1701966, 2182619, 2656669, 3103217, 3170580, 3399500 and 23 more]; SLC2A8 [PMID 1701966, 2182619, 2656669, 3103217, 3170580, 3399500 and 23 more]; SLC2A9 [PMID 1701966, 2182619, 2656669, 3103217, 3170580, 3399500 and 23 more]; SLC32A1 [PMID 10734121, 10863037, 12750892, 14770310, 15383652]; SLC34A2 [PMID 1348489, 1376926, 7534987, 8815811, 8954799, 10391915 and 13 more]; SLC34A3 [PMID 1348489, 1376926, 7534987, 8815811, 8954799, 10391915 and 13 more]; SLC36A1 [PMID 10734121, 10863037, 11390972, 11546643, 11959859, 14770310 and 1 more]; SLC38A1 [PMID 200, 1348489, 1376926, 7534987, 8954799, 10391915 and 17 more]; SLC38A2 [PMID 200, 1348489, 7534987, 8954799, 10574970, 10734121 and 13 more]; SLC38A3 [PMID 200, 1348489, 1376926, 7534987, 8954799, 10391915 and 15 more]; SLC38A4 [PMID 200, 1348489, 1376926, 7534987, 8954799, 10391915 and 18 more]; SLC38A5 [PMID 200, 1348489, 1376926, 7534987, 8954799, 10391915 and 15 more]; SLC3A1 [PMID 200, 1348489, 1376926, 7534987, 8054986, 8954799 and 23 more]; SLC43A1 [PMID 200, 1348489, 1376926, 7534987, 8954799, 10391915 and 17 more]; SLC43A2 [PMID 200, 1348489, 1376926, 7534987, 8954799, 10391915 and 20 more]; SLC4A10 [PMID 1348489, 1376926, 7534987, 8954799, 10391915, 10891391 and 10 more]; SLC4A7 [PMID 1348489, 1376926, 7534987, 8954799, 9235899, 9651366 and 23 more]; SLC4A8 [PMID 1348489, 1376926, 7534987, 8954799, 10391915, 10891391 and 10 more]; SLC5A1 [PMID 1348489, 1372904, 1376926, 2490366, 7534987, 7537337 and 25 more]; SLC5A10 [PMID 1348489, 1372904, 1376926, 1415574, 7534987, 7537337 and 18 more]; SLC5A11 [PMID 1348489, 1372904, 1376926, 7534987, 7537337, 7789985 and 16 more].
SLC3A2 catalyses a step that precedes the step catalysed by SLC5A12 [PMID 1348489, 1372904, 1376926, 1415574, 7534987, 7537337 and 18 more]; SLC5A2 [PMID 1348489, 1372904, 1376926, 1415574, 7534987, 7537337 and 18 more]; SLC5A3 [PMID 1348489, 1372904, 1376926, 1415574, 2490366, 7534987 and 29 more]; SLC5A5 [PMID 1348489, 1372904, 1376926, 2490366, 7534987, 7537337 and 23 more]; SLC5A7 [PMID 1348489, 1376926, 7534987, 8954799, 10391915, 10891391 and 12 more]; SLC5A9 [PMID 1348489, 1372904, 1376926, 1415574, 7534987, 7537337 and 19 more]; SLC6A1 [PMID 1348489, 1376926, 7534987, 8954799, 10391915, 10891391 and 10 more]; SLC6A11 [PMID 1348489, 1376926, 7534987, 8954799, 10391915, 10891391 and 10 more]; SLC6A12 [PMID 1348489, 1376926, 7534987, 8954799, 10391915, 10891391 and 10 more]; SLC6A13 [PMID 1348489, 1376926, 7534987, 8954799, 10391915, 10891391 and 10 more]; SLC6A14 [PMID 200, 1348489, 1376926, 7534987, 8954799, 10391915 and 20 more]; SLC6A2 [PMID 1348489, 1376926, 7534987, 8954799, 10391915, 10891391 and 10 more]; SLC6A3 [PMID 1348489, 1376926, 7534987, 8954799, 10391915, 10891391 and 10 more]; SLC6A4 [PMID 1348489, 1376926, 7534987, 8954799, 10391915, 10891391 and 10 more]; SLC6A5 [PMID 1348489, 1376926, 7534987, 8954799, 10391915, 10734121 and 12 more]; SLC6A6 [PMID 1348489, 1376926, 7534987, 8010975, 8954799, 10391915 and 11 more]; SLC6A7 [PMID 1348489, 1376926, 7534987, 8954799, 10391915, 10891391 and 10 more]; SLC6A8 [PMID 1348489, 1376926, 7534987, 8954799, 10391915, 10891391 and 10 more]; SLC7A1 [PMID 200, 1348489, 1376926, 7534987, 8954799, 10391915 and 20 more]; SLC7A2 [PMID 200, 1348489, 1376926, 7534987, 8954799, 10391915 and 18 more]; SLC7A3 [PMID 200, 1348489, 1376926, 7534987, 8954799, 10391915 and 18 more]; SLC7A5 [PMID 200, 1348489, 1376926, 7534987, 8954799, 10391915 and 16 more]; SLC7A6 [PMID 200, 1348489, 1376926, 7534987, 8954799, 10391915 and 16 more]; SLC7A7 [PMID 200, 10574970, 10734121, 10863037, 11546643, 12634921 and 4 more]; SLC7A9 [PMID 200, 1348489, 1376926, 7534987, 8054986, 8954799 and 23 more].
SLC3A2 catalyses a step that precedes the step catalysed by SLC8A2 [PMID 1348489, 1376926, 2484986, 7534987, 8954799, 10391915 and 11 more]; SLC9A1 [PMID 1348489, 1376926, 2536298, 2581505, 7534987, 7631746 and 18 more]; SLC9A2 [PMID 1348489, 1376926, 2536298, 2581505, 7534987, 7631746 and 18 more]; SLC9A3 [PMID 1348489, 1376926, 2536298, 2581505, 7534987, 7631746 and 18 more]; SLC9A4 [PMID 1348489, 1376926, 2536298, 2581505, 7534987, 7631746 and 18 more]; SLC9A7 [PMID 1348489, 1376926, 7534987, 8954799, 9878049, 10391915 and 14 more]; SLC9A8 [PMID 1348489, 1376926, 7534987, 8954799, 9878049, 10391915 and 13 more]; SPTLC1 [PMID 10734121, 10863037, 14770310]; SPTLC2 [PMID 10734121, 10863037, 14770310]; SUOX [PMID 7515853, 11125020, 14770310]; TPP1 [PMID 3293467, 4778946, 6746633, 7171621, 10734121, 10863037 and 1 more]; TPSAB1 [PMID 200, 1800960, 10574970, 12634921, 14770309, 14770310 and 2 more]; TPSB2 [PMID 200, 1800960, 10574970, 12634921, 14770309, 14770310 and 2 more]; TPSD1 [PMID 200, 1800960, 10574970, 12634921, 14770309, 14770310 and 2 more]; TYR [PMID 200, 5294951, 6814365, 10574970, 12634921, 18195088 and 1 more].
SLC3A2 controls production of D-glucopyranose.
SLC3A2 controls transport of the chemical D-alanine [PMID 10734121, 10863037, 14770310]; D-serine [PMID 10734121, 10863037, 14770310]; L-alanine [PMID 10734121, 10863037, 11546643, 14770310, 18195088]; L-argininium(1+) [PMID 9878049, 10903140, 11546643, 14770310, 18195088]; L-asparagine [PMID 200, 10574970, 18195088]; L-cysteine [PMID 200, 10574970, 10734121, 10863037, 14770310, 18195088]; L-cystine [PMID 14770310]; L-dopa [PMID 12634921, 19035290]; L-glutamate(1-) [PMID 7358676, 11417227, 14770310, 15151999]; L-glutamine [PMID 10734121, 10863037, 11546643, 14770310, 18195088]; L-histidine [PMID 11546643, 18195088]; L-isoleucine [PMID 200, 10574970, 12634921, 18195088, 19035290]; L-leucine [PMID 200, 1348489, 1376926, 7534987, 8954799, 10391915 and 14 more]; L-lysinium(1+) [PMID 14770310]; L-methionine [PMID 11546643, 14770310, 18195088]; L-phenylalanine [PMID 200, 10574970, 11546643, 14770309, 14770310, 18195088]; L-serine [PMID 10734121, 10863037, 14770310]; L-threonine [PMID 200, 10574970, 10734121, 10863037, 14770310, 18195088]; L-tyrosine [PMID 200, 10574970, 18195088]; L-valine [PMID 200, 10574970, 12634921, 18195088, 19035290]; Sodium [PMID 1348489, 1376926, 7534987, 8954799, 10391915, 10891391 and 9 more]; glycine [PMID 10734121, 10863037, 14770310].
SLC3A2 is in a complex with SLC7A10 [PMID 10734121, 10863037, 14681455, 36830670]; SLC7A11 [PMID 11417227, 14681455, 34880232, 36830670]; SLC7A5 [PMID 9751058, 14681455, 30867591, 33758168]; SLC7A6 [PMID 10903140, 11311135, 14681455, 23940088, 36830670]; SLC7A8 [PMID 11507094, 14681455, 33758168, 36310334].